Metabolites related to FMR1 premutation
Metabolic Alterations in FMR1 Premutation Carriers. Yiqu Cao, et al. Front Mol Biosci. 2020;7:571092. PMC7531624, F1

Overview of metabolites related to FMR1 premutation. Altered metabolites identified in studies of plasma from FMR1 premutation carriers are shown in bold and in black. Altered metabolites identified in studies of FXTAS mice cerebellum are show in bold and in red. The up arrow indicates the increase, and the down arrow indicates the decrease. The “shunt” refers to the pentose phosphate shunt. The glycolysis pathway is outlined in red, with the pentose phosphate shunt outlined in a dashed red box. The TCA cycle is outlined in solid blue, and GABA metabolism is outlined in a dashed blue circle. Purine metabolism is outlined in purple, synthesis of polyunsaturated fatty acids is outlined in green, and sphingolipid metabolism is outlined in orange. AA, arachidonic acid; ALA, α-linolenic acid; AMP, Adenosine monophosphate; CoA, Coenzyme A; DHA, docosahexaenoic acid; DHGLA, dihomo-γ-linolenic acid; DPA, docosapentaenoic acid; EPA, eicosapentaenoic acid; FAD, Flavin adenine dinucleotide; GABA, γ-Aminobutyric acid; GHB, 4-hydroxybutyrate; GLA, Gamma linolenic acid; Gln, Glutamine; Glu, Glutamate; GMP, Guanosine monophosphate; IMP, Inosine monophosphate; LA, linoleic acid; LTB4, Leukotriene B4; MUFAs, monounsaturated fatty acids; NAD+, Nicotinamide adenine dinucleotide; PGA1, Prostaglandin A1; PGE2, Prostaglandin E2; PGF2a, Prostaglandin F2alpha; PGI2, prostaglandin I2; PUFAs, polyunsaturated fatty acids; SFAs, saturated fatty acids; SSA, succinic semialdehyde; TXA2, Thromboxane A2; XMP, Xanthosine monophosphate.
